Relations of Homo sapiens PKLR in Recon X, through Pathway Commons
The pairs below are inferred automatically from reactions and complexes. Any citations are for those, not for the pair itself.

PKLR catalyses a step that follows the step catalysed by ACSL1 [PMID 1735445, 1988962, 2355017, 6361812, 7892212, 9784915 and 1 more]; ACSL3 [PMID 1735445, 1988962, 2355017, 6361812, 7892212, 9784915 and 1 more]; ACSL4 [PMID 1735445, 1988962, 2355017, 6361812, 7892212, 9784915 and 1 more]; ACSL5 [PMID 1735445, 1988962, 2355017, 6361812, 7892212, 9784915 and 1 more]; ADH1A [PMID 1968061, 3511062, 4436331, 8460164]; ADH1B [PMID 1968061, 3511062, 4436331, 8460164]; ADH1C [PMID 1968061, 3511062, 4436331, 8460164]; ADH4 [PMID 1968061, 3511062, 4436331, 8460164]; ADH5 [PMID 1968061, 3511062, 4436331, 8460164]; ADH6 [PMID 1968061, 3511062, 4436331, 8460164]; ADH7 [PMID 1968061, 3511062, 4436331, 8460164]; AK1 [PMID 3126495]; AK5 [PMID 3126495, 9434148, 10215863]; AK7 [PMID 3126495]; APRT [PMID 6014, 20958, 1296212, 3003500, 4383524, 4391087 and 12 more]; ASNS [PMID 1968061, 2564390, 2886907, 3511062]; ATP6V0A1 [PMID 1896471, 2040271, 3126495, 10224039, 11960989, 12628346 and 5 more]; ATP6V0A2 [PMID 1896471, 2040271, 3126495, 10224039, 11960989, 12628346 and 5 more]; ATP6V0A4 [PMID 1896471, 2040271, 3126495, 10224039, 11960989, 12628346 and 5 more]; ATP6V0B [PMID 1896471, 2040271, 3126495, 10224039, 11960989, 12628346 and 5 more]; ATP6V0C [PMID 1896471, 2040271, 3126495, 10224039, 11960989, 12628346 and 5 more]; ATP6V0D1 [PMID 1896471, 2040271, 3126495, 10224039, 11960989, 12628346 and 5 more]; ATP6V0D2 [PMID 1896471, 2040271, 3126495, 10224039, 11960989, 12628346 and 5 more]; ATP6V0E1 [PMID 1896471, 2040271, 3126495, 10224039, 11960989, 12628346 and 5 more]; ATP6V1A [PMID 1896471, 2040271, 3126495, 10224039, 11960989, 12628346 and 5 more].
PKLR catalyses a step that follows the step catalysed by ATP6V1B1 [PMID 1896471, 2040271, 3126495, 10224039, 11960989, 12628346 and 5 more]; ATP6V1B2 [PMID 1896471, 2040271, 3126495, 10224039, 11960989, 12628346 and 5 more]; ATP6V1C1 [PMID 1896471, 2040271, 3126495, 10224039, 11960989, 12628346 and 5 more]; ATP6V1C2 [PMID 1896471, 2040271, 3126495, 10224039, 11960989, 12628346 and 5 more]; ATP6V1D [PMID 1896471, 2040271, 3126495, 10224039, 11960989, 12628346 and 5 more]; ATP6V1E1 [PMID 1896471, 2040271, 3126495, 10224039, 11960989, 12628346 and 5 more]; ATP6V1E2 [PMID 1896471, 2040271, 3126495, 10224039, 11960989, 12628346 and 5 more]; ATP6V1F [PMID 1896471, 2040271, 3126495, 10224039, 11960989, 12628346 and 5 more]; ATP6V1G1 [PMID 1896471, 2040271, 3126495, 10224039, 11960989, 12628346 and 5 more]; ATP6V1G2 [PMID 1896471, 2040271, 3126495, 10224039, 11960989, 12628346 and 5 more]; ATP6V1G3 [PMID 1896471, 2040271, 3126495, 10224039, 11960989, 12628346 and 5 more]; ATP6V1H [PMID 1896471, 2040271, 3126495, 10224039, 11960989, 12628346 and 5 more]; BCAT1 [PMID 1968061, 3511062, 6933702, 9165094]; CAD [PMID 1968061, 3511062]; CFAP410 [PMID 1735445, 1988962, 2355017, 6361812, 7892212]; CRAT [PMID 1735445, 1988962, 2355017, 3759988, 6361812, 7892212 and 1 more]; CTPS2 [PMID 1968061, 3511062]; CYB5D1 [PMID 1296212, 3003500, 4762917, 4797019, 4822504, 5059882 and 4 more]; DTYMK [PMID 8967971, 10585400]; ELOVL1 [PMID 1735445, 1988962, 2355017, 6361812, 7892212, 10970790]; ENO2 [PMID 5939, 1896471, 2040271, 2045099, 2462567, 3126495 and 13 more]; ENO3 [PMID 5939, 1896471, 2040271, 2462567, 3126495, 3208766 and 12 more]; ENTPD1 [PMID 31912, 237878, 1968061, 3511062, 4380255, 8981046 and 3 more]; ENTPD2 [PMID 31912, 237878, 1968061, 3511062, 4380255, 8981046 and 3 more]; ENTPD3 [PMID 31912, 237878, 1968061, 3511062, 4380255, 8981046 and 3 more].
PKLR catalyses a step that follows the step catalysed by ENTPD8 [PMID 31912, 237878, 1968061, 3511062, 4380255, 8981046 and 3 more]; ESD [PMID 1968061, 3511062, 4436331, 8460164]; FTCD [PMID 1968061, 3511062, 12815595]; GFPT1 [PMID 1460020, 1968061, 3511062, 10198162, 11842094]; GFPT2 [PMID 1460020, 1968061, 3511062, 10198162, 11842094]; GLUL [PMID 1296212, 3003500, 4762917, 4797019, 4822504, 5059882 and 1 more]; GMPS [PMID 1968061, 3511062]; GOT1 [PMID 1968061, 2225456, 3346220, 3511062, 6930651, 7113743 and 2 more]; GPT [PMID 1296212, 1968061, 3003500, 3511062, 4762917, 4797019 and 6 more]; GPT2 [PMID 1296212, 1968061, 3003500, 3511062, 4762917, 4797019 and 6 more]; GPX2 [PMID 1968061, 3511062, 15802613, 17015272, 17015273]; GPX4 [PMID 1968061, 3511062, 15802613, 17015272, 17015273]; GSR [PMID 1968061, 3511062, 10708558]; GSS [PMID 1968061, 3511062]; GUK1 [PMID 3126495, 8663313]; HACD1 [PMID 1296212, 1968061, 3003500, 3511062, 4762917, 4797019 and 8 more]; HACD2 [PMID 1296212, 1968061, 3003500, 3511062, 4762917, 4797019 and 8 more]; HAGH [PMID 1968061, 3511062, 8550579, 15117945]; HIBCH [PMID 1968061, 3511062]; HMGCR [PMID 1735445, 1988962, 2355017, 2991281, 6361812, 7892212]; HPRT1 [PMID 6014, 20958, 1296212, 3003500, 4383524, 4391087 and 12 more]; IDH1 [PMID 1735445, 1988962, 2355017, 6361812, 7892212]; IDH2 [PMID 1735445, 1988962, 2355017, 6361812, 7892212]; KYAT1 [PMID 1968061, 3511062, 8908429, 10559215, 10756023, 13357462 and 1 more]; LDHA [PMID 1296212, 2440048, 3003500, 4762917, 4797019, 4822504 and 6 more].
PKLR catalyses a step that follows the step catalysed by LDHAL6A [PMID 1296212, 2440048, 3003500, 4762917, 4797019, 4822504 and 6 more]; LDHAL6B [PMID 1296212, 2440048, 3003500, 4762917, 4797019, 4822504 and 6 more]; LDHB [PMID 1296212, 2440048, 3003500, 4762917, 4797019, 4822504 and 6 more]; LDHD [PMID 1296212, 3003500, 4762917, 4797019, 4822504, 5059882 and 5 more]; LGSN [PMID 1296212, 3003500, 4762917, 4797019, 4822504, 5059882 and 1 more]; MARK1 [PMID 1735445, 1988962, 2355017, 6361812, 7892212]; ME1 [PMID 1296212, 1993674, 3003500, 4762917, 4797019, 4822504 and 4 more]; MECR [PMID 1968061, 3511062, 9639574, 15845418, 16600197]; MPST [PMID 1296212, 3003500, 4762917, 4797019, 4822504, 4828222 and 4 more]; NADK [PMID 1896471, 2040271, 3126495, 11594753, 11960989, 15982340 and 3 more]; NADSYN1 [PMID 1968061, 3511062]; NME1 [PMID 3126495, 8967971, 9924799, 10585400]; NME2 [PMID 3126495, 8967971, 9924799, 10585400]; NME3 [PMID 3126495, 8967971, 10585400]; NME6 [PMID 3126495, 8967971, 10585400]; OPLAH [PMID 1968061, 3511062, 9751079]; PCK1 [PMID 1896471, 2040271, 2981716, 3126495, 8325643, 8967971 and 11 more]; PECR [PMID 1968061, 3511062, 9639574, 15845418, 16600197]; PFKL [PMID 1735445, 1988962, 2355017, 6361812, 7892212]; PFKM [PMID 1735445, 1988962, 2355017, 6361812, 7892212]; PFKP [PMID 1735445, 1988962, 2355017, 6361812, 7892212]; PPAT [PMID 1968061, 3511062, 8106516, 8380692, 9108165]; PPCDC [PMID 438652, 1735445, 1988962, 2355017, 6173037, 6361812 and 4 more]; SGPL1 [PMID 1459, 8132483, 14598172, 18406340]; SLC15A2 [PMID 1968061, 3511062, 12905028].
PKLR catalyses a step that follows the step catalysed by SLC16A3 [PMID 1296212, 3003500, 4762917, 4797019, 4822504, 5059882 and 13 more]; SLC16A7 [PMID 1296212, 3003500, 4762917, 4797019, 4822504, 5059882 and 14 more]; SLC1A1 [PMID 1968061, 3511062, 14530974]; SLC1A2 [PMID 1968061, 3511062, 14530974]; SLC1A4 [PMID 1968061, 3511062, 11824937, 14502423]; SLC1A5 [PMID 1296212, 3003500, 4762917, 4797019, 4822504, 5059882 and 2 more]; SLC1A6 [PMID 1968061, 3511062, 14530974]; SLC1A7 [PMID 1968061, 3511062, 14530974]; SLC25A12 [PMID 1968061, 3511062, 14598172]; SLC25A13 [PMID 1968061, 3511062, 14598172]; SLC25A18 [PMID 1968061, 3511062, 14598172]; SLC25A19 [PMID 1296212, 3003500, 4762917, 4797019, 4822504, 5059882 and 9 more]; SLC25A20 [PMID 1968061, 3511062, 10823827]; SLC25A22 [PMID 1968061, 3511062, 14598172]; SLC27A2 [PMID 1735445, 1988962, 2355017, 6361812, 7892212, 9784915 and 1 more]; SLC27A5 [PMID 1735445, 1988962, 2355017, 6361812, 6639941, 7892212]; SLC38A1 [PMID 1296212, 3003500, 4762917, 4797019, 4822504, 5059882 and 7 more]; SLC38A2 [PMID 1296212, 3003500, 4762917, 4797019, 4822504, 5059882 and 7 more]; SLC38A3 [PMID 1296212, 3003500, 4762917, 4797019, 4822504, 5059882 and 3 more]; SLC38A4 [PMID 1296212, 3003500, 4762917, 4797019, 4822504, 5059882 and 7 more]; SLC38A5 [PMID 1296212, 3003500, 4762917, 4797019, 4822504, 5059882 and 3 more]; SLC3A2 [PMID 1296212, 3003500, 4762917, 4797019, 4822504, 5059882 and 6 more]; SLC6A14 [PMID 1296212, 3003500, 4762917, 4797019, 4822504, 5059882 and 8 more]; SLC7A10 [PMID 1296212, 3003500, 4762917, 4797019, 4822504, 5059882 and 4 more]; SLC7A5 [PMID 1296212, 3003500, 4762917, 4797019, 4822504, 5059882 and 3 more].
PKLR catalyses a step that follows the step catalysed by SLC7A6 [PMID 1296212, 3003500, 4762917, 4797019, 4822504, 5059882 and 8 more]; SLC7A7 [PMID 1296212, 3003500, 4762917, 4797019, 4822504, 5059882 and 3 more]; SLC7A9 [PMID 1296212, 1968061, 3003500, 3511062, 4762917, 4797019 and 9 more]; SOAT1 [PMID 1735445, 1988962, 2355017, 6361812, 7892212, 8407899 and 1 more]; TCIRG1 [PMID 1896471, 2040271, 3126495, 10224039, 11960989, 12628346 and 5 more]; TMEM54 [PMID 1296212, 3003500, 4762917, 4797019, 4822504, 5059882 and 3 more]; UCK1 [PMID 1527001, 7864626, 8509416, 10449533, 11108725, 17180682]; UCK2 [PMID 1527001, 7864626, 8509416, 10449533, 11108725, 17180682]; UEVLD [PMID 1296212, 2440048, 3003500, 4762917, 4797019, 4822504 and 6 more].
PKLR catalyses a step that precedes the step catalysed by ACAA1 [PMID 1735445, 1988962, 2355017, 6361812, 7892212, 8584017]; ACAA2 [PMID 1735445, 1988962, 2355017, 6361812, 7892212, 8584017]; ACAT1 [PMID 1735445, 1988962, 2355017, 6361812, 7892212, 8584017]; ACAT2 [PMID 1735445, 1988962, 2355017, 6361812, 7892212, 8584017]; ACSL1 [PMID 1735445, 1988962, 2355017, 6361812, 7892212, 9784915 and 1 more]; ACSL3 [PMID 1735445, 1988962, 2355017, 6361812, 7892212, 9784915 and 1 more]; ACSL4 [PMID 1735445, 1988962, 2355017, 6361812, 7892212, 9784915 and 1 more]; ACSL5 [PMID 1735445, 1988962, 2355017, 6361812, 7892212, 9784915 and 2 more]; ADCY1 [PMID 1427768, 1677768, 1896471, 2001286, 2040271, 2114169 and 40 more]; ADCY10 [PMID 1427768, 1677768, 1896471, 2001286, 2040271, 2114169 and 40 more]; ADCY3 [PMID 1427768, 1677768, 1896471, 2001286, 2040271, 2114169 and 41 more]; ADCY4 [PMID 1427768, 1677768, 1896471, 2001286, 2040271, 2114169 and 40 more]; ADCY5 [PMID 1427768, 1677768, 1896471, 2001286, 2040271, 2114169 and 40 more]; ADCY6 [PMID 1427768, 1677768, 1896471, 2001286, 2040271, 2114169 and 40 more]; ADCY7 [PMID 1427768, 1677768, 1896471, 2001286, 2040271, 2114169 and 40 more]; ADCY9 [PMID 1427768, 1677768, 1896471, 2001286, 2040271, 2114169 and 40 more]; ADH1A [PMID 1968061, 3511062, 4436331, 8460164]; ADH1B [PMID 1968061, 3511062, 4436331, 8460164]; ADH1C [PMID 1968061, 3511062, 4436331, 8460164]; ADH4 [PMID 1968061, 3511062, 4436331, 8460164]; ADH5 [PMID 1968061, 3511062, 4436331, 8460164]; ADH6 [PMID 1968061, 3511062, 4436331, 8460164]; ADH7 [PMID 1968061, 3511062, 4436331, 8460164]; ANPEP [PMID 1968061, 3511062, 12675513]; APRT [PMID 6014, 20958, 4383524, 4391087, 7107625, 7107626 and 5 more].
PKLR catalyses a step that precedes the step catalysed by ATP6V0A1 [PMID 1896471, 2040271, 3126495, 10224039, 11960989, 12628346 and 5 more]; ATP6V0A2 [PMID 1896471, 2040271, 3126495, 10224039, 11960989, 12628346 and 5 more]; ATP6V0A4 [PMID 1896471, 2040271, 3126495, 10224039, 11960989, 12628346 and 5 more]; ATP6V0B [PMID 1896471, 2040271, 3126495, 10224039, 11960989, 12628346 and 5 more]; ATP6V0C [PMID 1896471, 2040271, 3126495, 10224039, 11960989, 12628346 and 5 more]; ATP6V0D1 [PMID 1896471, 2040271, 3126495, 10224039, 11960989, 12628346 and 5 more]; ATP6V0D2 [PMID 1896471, 2040271, 3126495, 10224039, 11960989, 12628346 and 5 more]; ATP6V0E1 [PMID 1896471, 2040271, 3126495, 10224039, 11960989, 12628346 and 5 more]; ATP6V1A [PMID 1896471, 2040271, 3126495, 10224039, 11960989, 12628346 and 5 more]; ATP6V1B1 [PMID 1896471, 2040271, 3126495, 10224039, 11960989, 12628346 and 5 more]; ATP6V1B2 [PMID 1896471, 2040271, 3126495, 10224039, 11960989, 12628346 and 5 more]; ATP6V1C1 [PMID 1896471, 2040271, 3126495, 10224039, 11960989, 12628346 and 5 more]; ATP6V1C2 [PMID 1896471, 2040271, 3126495, 10224039, 11960989, 12628346 and 5 more]; ATP6V1D [PMID 1896471, 2040271, 3126495, 10224039, 11960989, 12628346 and 5 more]; ATP6V1E1 [PMID 1896471, 2040271, 3126495, 10224039, 11960989, 12628346 and 5 more]; ATP6V1E2 [PMID 1896471, 2040271, 3126495, 10224039, 11960989, 12628346 and 5 more]; ATP6V1F [PMID 1896471, 2040271, 3126495, 10224039, 11960989, 12628346 and 5 more]; ATP6V1G1 [PMID 1896471, 2040271, 3126495, 10224039, 11960989, 12628346 and 5 more]; ATP6V1G2 [PMID 1896471, 2040271, 3126495, 10224039, 11960989, 12628346 and 5 more]; ATP6V1G3 [PMID 1896471, 2040271, 3126495, 10224039, 11960989, 12628346 and 5 more]; ATP6V1H [PMID 1896471, 2040271, 3126495, 10224039, 11960989, 12628346 and 5 more]; BCAT1 [PMID 1968061, 3511062, 6933702, 9165094]; CAD [PMID 6469715, 8967971, 10347152, 10585400]; CFAP410 [PMID 1735445, 1988962, 2355017, 6361812, 7892212]; CNDP1 [PMID 1296212, 3003500, 4762917, 4797019, 4822504, 4919261 and 5 more].
PKLR catalyses a step that precedes the step catalysed by CNDP2 [PMID 1296212, 3003500, 4762917, 4797019, 4822504, 4919261 and 5 more]; CRAT [PMID 1735445, 1988962, 2355017, 3759988, 6361812, 7892212 and 1 more]; DTYMK [PMID 8967971, 10585400]; ELOVL1 [PMID 1735445, 1988962, 2355017, 6361812, 7892212, 10970790]; ENO2 [PMID 5939, 6626557, 8967971, 10585400]; ENO3 [PMID 5939, 6626557, 8967971, 10585400]; ENTPD1 [PMID 31912, 237878, 1968061, 3126495, 3511062, 4380255 and 6 more]; ENTPD2 [PMID 31912, 237878, 1968061, 3511062, 4380255, 8981046 and 3 more]; ENTPD3 [PMID 31912, 237878, 1968061, 3126495, 3511062, 4380255 and 4 more]; ENTPD8 [PMID 31912, 237878, 1968061, 3126495, 3511062, 4380255 and 4 more]; ESD [PMID 1968061, 3511062, 4436331, 8460164]; FDFT1 [PMID 1318747, 1527001, 7864626, 8509416, 11108725, 17180682]; FPGS [PMID 1968061, 3511062, 10777604]; GAD1 [PMID 1924293, 1968061, 3511062, 8088791]; GAD2 [PMID 1924293, 1968061, 3511062, 8088791]; GCLC [PMID 1968061, 3511062]; GCLM [PMID 1968061, 3511062]; GGT1 [PMID 1296212, 1968061, 3003500, 3511062, 4762917, 4797019 and 4 more]; GLO1 [PMID 1968061, 3511062, 7684374, 8449929]; GLUL [PMID 1968061, 3511062]; GOT1 [PMID 1968061, 2225456, 3346220, 3511062, 6930651, 7113743 and 1 more]; GPT [PMID 1296212, 1896471, 1931970, 1968061, 2040271, 3003500 and 16 more]; GPT2 [PMID 1296212, 1968061, 3003500, 3126495, 3511062, 4762917 and 7 more]; GPX2 [PMID 1968061, 3511062, 15802613, 17015272, 17015273]; GPX4 [PMID 1968061, 3511062, 15802613, 17015272, 17015273].
PKLR catalyses a step that precedes the step catalysed by HADHB [PMID 1735445, 1988962, 2355017, 6361812, 7892212, 8584017]; HIBCH [PMID 1968061, 3511062]; HPRT1 [PMID 6014, 20958, 4383524, 4391087, 7107625, 7107626 and 5 more]; IDH1 [PMID 319948, 894284, 1296212, 1735445, 1988962, 2355017 and 11 more]; IDH2 [PMID 319948, 894284, 1296212, 1735445, 1988962, 2355017 and 11 more]; KYAT1 [PMID 1896471, 1968061, 2040271, 3126495, 3511062, 7883047 and 13 more]; LAP3 [PMID 1968061, 3511062, 12675513]; LDHA [PMID 1896471, 1996957, 2040271, 2440048, 3126495, 3435492 and 12 more]; LDHAL6A [PMID 1896471, 1996957, 2040271, 2440048, 3126495, 3435492 and 12 more]; LDHAL6B [PMID 2440048, 3126495, 8967971, 10585400, 11377399, 15240094]; LDHB [PMID 1896471, 1996957, 2040271, 2440048, 3126495, 3435492 and 12 more]; LDHD [PMID 8967971, 10585400, 11955284, 12127981]; LGSN [PMID 1968061, 3511062]; MARK1 [PMID 1735445, 1988962, 2355017, 6361812, 7892212]; MECR [PMID 1968061, 3511062, 9639574, 15845418, 16600197]; MYO5B [PMID 1735445, 1988962, 2355017, 6361812, 7892212, 8584017]; NADK [PMID 1896471, 2040271, 3126495, 11594753, 11960989, 15982340 and 3 more]; NANS [PMID 8967971, 10585400, 10749855]; NME1 [PMID 3126495, 8967971, 9924799, 10585400]; NME2 [PMID 3126495, 8967971, 9924799, 10585400]; NME3 [PMID 3126495, 8967971, 10585400]; NME6 [PMID 3126495, 8967971, 10585400]; PECR [PMID 1968061, 3511062, 9639574, 15845418, 16600197]; PFKL [PMID 1735445, 1988962, 2355017, 6361812, 7892212]; PFKM [PMID 1735445, 1988962, 2355017, 6361812, 7892212].
PKLR catalyses a step that precedes the step catalysed by PFKP [PMID 1735445, 1988962, 2355017, 6361812, 7892212]; PLPBP [PMID 1296212, 3003500, 4762917, 4797019, 4822504, 5059882 and 1 more]; PPCDC [PMID 438652, 1735445, 1988962, 2355017, 6173037, 6361812 and 4 more]; PSAT1 [PMID 1968061, 3511062, 12633500]; SGPL1 [PMID 1459, 8132483, 14598172, 18406340]; SLC16A3 [PMID 7835905, 8476015, 8967971, 9425115, 9508842, 9649795 and 6 more]; SLC16A7 [PMID 7835905, 8476015, 8967971, 9425115, 9508842, 9649795 and 7 more]; SLC17A6 [PMID 1968061, 3511062, 11432869, 12811560, 15383652]; SLC17A7 [PMID 1968061, 3511062, 11432869, 12811560, 15383652]; SLC17A8 [PMID 1968061, 3511062, 11432869, 12811560, 15383652]; SLC1A4 [PMID 1296212, 3003500, 4762917, 4797019, 4822504, 5059882 and 2 more]; SLC1A5 [PMID 1296212, 3003500, 4762917, 4797019, 4822504, 5059882 and 2 more]; SLC25A12 [PMID 1968061, 3511062, 14598172]; SLC25A13 [PMID 1968061, 3511062, 14598172]; SLC25A18 [PMID 1968061, 3511062, 14598172]; SLC25A19 [PMID 8967971, 10585400, 11226231]; SLC25A22 [PMID 1968061, 3511062, 14598172]; SLC27A2 [PMID 1735445, 1988962, 2355017, 6361812, 7892212, 9784915 and 1 more]; SLC27A5 [PMID 1735445, 1988962, 2355017, 6361812, 6639941, 7892212]; SLC36A1 [PMID 1296212, 3003500, 4762917, 4797019, 4822504, 5059882 and 3 more]; SLC38A3 [PMID 1296212, 3003500, 4762917, 4797019, 4822504, 5059882 and 3 more]; SLC38A5 [PMID 1296212, 3003500, 4762917, 4797019, 4822504, 5059882 and 3 more]; SLC3A1 [PMID 1296212, 3003500, 4762917, 4797019, 4822504, 5059882 and 5 more]; SLC3A2 [PMID 1296212, 1968061, 3003500, 3511062, 4762917, 4797019 and 6 more]; SLC7A10 [PMID 1296212, 3003500, 4762917, 4797019, 4822504, 5059882 and 4 more].
PKLR catalyses a step that precedes the step catalysed by SLC7A11 [PMID 1968061, 3511062, 14770310]; SLC7A5 [PMID 1296212, 3003500, 4762917, 4797019, 4822504, 5059882 and 3 more]; SLC7A6 [PMID 1296212, 3003500, 4762917, 4797019, 4822504, 5059882 and 6 more]; SLC7A9 [PMID 1296212, 1968061, 3003500, 3511062, 4762917, 4797019 and 13 more]; TCIRG1 [PMID 1896471, 2040271, 3126495, 10224039, 11960989, 12628346 and 5 more]; TMEM54 [PMID 8967971, 10585400]; UCK1 [PMID 1527001, 7864626, 8509416, 10449533, 11108725, 17180682]; UCK2 [PMID 1527001, 7864626, 8509416, 10449533, 11108725, 17180682]; UEVLD [PMID 2440048, 8967971, 10585400, 11377399, 15240094].
PKLR controls consumption of (R)-carnitine [PMID 1735445, 1988962, 2355017, 6361812, 7892212]; 2-trans,6-trans-farnesyl diphosphate(3-) [PMID 1527001, 7864626, 8509416, 11108725, 17180682]; ADP; L-cysteinylglycine [PMID 1968061, 3511062]; L-glutamate(1-) [PMID 1968061, 3511062]; L-glutamine [PMID 1296212, 3003500, 4762917, 4797019, 4822504, 5059882 and 1 more]; arachidonoyl-CoA(4-) [PMID 1735445, 1988962, 2355017, 6361812, 7892212]; coenzyme A(4-) [PMID 1735445, 1988962, 2355017, 6361812, 7892212]; dTDP(3-) [PMID 8967971, 10585400]; dTTP(4-) [PMID 8967971, 10585400]; glutathionate(1-) [PMID 1968061, 3511062]; phosphoenolpyruvate [PMID 8967971, 10585400]; presqualene diphosphate(3-) [PMID 1527001, 7864626, 8509416, 11108725, 17180682]; pyruvate [PMID 1296212, 3003500, 4762917, 4797019, 4822504, 5059882 and 3 more].
PKLR controls production of (R)-carnitine [PMID 1735445, 1988962, 2355017, 6361812, 7892212]; 2-oxoglutaramate [PMID 1296212, 3003500, 4762917, 4797019, 4822504, 5059882 and 1 more]; 2-trans,6-trans-farnesyl diphosphate(3-) [PMID 1527001, 7864626, 8509416, 11108725, 17180682]; ATP(4-) [PMID 1896471, 2040271, 3126495, 11960989, 15982340, 15996096 and 2 more]; L-alanine [PMID 1296212, 3003500, 4762917, 4797019, 4822504, 5059882 and 1 more]; L-cysteinylglycine [PMID 1968061, 3511062]; L-glutamate(1-) [PMID 1968061, 3511062]; arachidonoyl-CoA(4-) [PMID 1735445, 1988962, 2355017, 6361812, 7892212]; coenzyme A(4-) [PMID 1735445, 1988962, 2355017, 6361812, 7892212]; dTDP(3-) [PMID 8967971, 10585400]; dTTP(4-) [PMID 8967971, 10585400]; glutathionate(1-) [PMID 1968061, 3511062]; phosphoenolpyruvate [PMID 8967971, 10585400]; presqualene diphosphate(3-) [PMID 1527001, 7864626, 8509416, 11108725, 17180682]; pyruvate [PMID 1896471, 2040271, 3126495, 8967971, 10585400, 11960989 and 4 more].